Mercury
Mytilus galloprovincialis, Comparative Toxicogenomics Database, MeSH D008628

Interactions in context:
- [Cadmium co-treated with Copper co-treated with Mercury] results in increased expression of GADD45G mRNA (PMID 23355883)
- [Cadmium co-treated with Copper co-treated with Mercury] results in increased expression of SQSTM1 mRNA (PMID 23355883)
